Organism: Homo sapiens

Regulation collected from pathway and interaction resources:
- BIRC6+RPS27A complex activates [this gene product] [SIGNOR; PMID 34199813]
- BIRC6+UBA52 complex activates [this gene product] [SIGNOR; PMID 34199813]
- BIRC6+UBB complex activates [this gene product] [SIGNOR; PMID 34199813]
- BIRC6+UBC complex activates [this gene product] [SIGNOR; PMID 34199813]
- MYC (Myc proto-oncogene protein) activates [this gene product] [SPIKE; PMID 17093053]
- RPS27A+UBE2A complex activates [this gene product] [SIGNOR; PMID 34199813]
- RPS27A+UBE2B complex activates [this gene product] [SIGNOR; PMID 34199813]
- RPS27A+UBE2C complex activates [this gene product] [SIGNOR; PMID 34199813]
- RPS27A+UBE2D1 complex activates [this gene product] [SIGNOR; PMID 34199813]
- RPS27A+UBE2D2 complex activates [this gene product] [SIGNOR; PMID 34199813]
- RPS27A+UBE2D3 complex activates [this gene product] [SIGNOR; PMID 34199813]
- RPS27A+UBE2D4 complex activates [this gene product] [SIGNOR; PMID 34199813]
- RPS27A+UBE2E1 complex activates [this gene product] [SIGNOR; PMID 34199813]
- RPS27A+UBE2E2 complex activates [this gene product] [SIGNOR; PMID 34199813]
- RPS27A+UBE2E3 complex activates [this gene product] [SIGNOR; PMID 34199813]
- RPS27A+UBE2G1 complex activates [this gene product] [SIGNOR; PMID 34199813]
- RPS27A+UBE2G2 complex activates [this gene product] [SIGNOR; PMID 34199813]
- RPS27A+UBE2H complex activates [this gene product] [SIGNOR; PMID 34199813]
- RPS27A+UBE2I complex activates [this gene product] [SIGNOR; PMID 34199813]
- RPS27A+UBE2J1 complex activates [this gene product] [SIGNOR; PMID 34199813]
- RPS27A+UBE2J2 complex activates [this gene product] [SIGNOR; PMID 34199813]
- RPS27A+UBE2K complex activates [this gene product] [SIGNOR; PMID 34199813]
- RPS27A+UBE2L3 complex activates [this gene product] [SIGNOR; PMID 34199813]
- RPS27A+UBE2L5 complex activates [this gene product] [SIGNOR; PMID 34199813]
- RPS27A+UBE2L6 complex activates [this gene product] [SIGNOR; PMID 34199813]
- RPS27A+UBE2M complex activates [this gene product] [SIGNOR; PMID 34199813]
- RPS27A+UBE2N complex activates [this gene product] [SIGNOR; PMID 34199813]
- RPS27A+UBE2NL complex activates [this gene product] [SIGNOR; PMID 34199813]
- RPS27A+UBE2Q1 complex activates [this gene product] [SIGNOR; PMID 34199813]
- RPS27A+UBE2Q2 complex activates [this gene product] [SIGNOR; PMID 34199813]
- RPS27A+UBE2R2 complex activates [this gene product] [SIGNOR; PMID 34199813]
- RPS27A+UBE2S complex activates [this gene product] [SIGNOR; PMID 34199813]
- RPS27A+UBE2T complex activates [this gene product] [SIGNOR; PMID 34199813]
- RPS27A+UBE2U complex activates [this gene product] [SIGNOR; PMID 34199813]
- RPS27A+UBE2V1 complex activates [this gene product] [SIGNOR; PMID 34199813]
- RPS27A+UBE2V2 complex activates [this gene product] [SIGNOR; PMID 34199813]
- RPS27A+UBE2W complex activates [this gene product] [SIGNOR; PMID 34199813]
- RPS27A+UBE2Z complex activates [this gene product] [SIGNOR; PMID 34199813]
- UBA52+UBE2A complex activates [this gene product] [SIGNOR; PMID 34199813]
- UBA52+UBE2B complex activates [this gene product] [SIGNOR; PMID 34199813]
- UBA52+UBE2C complex activates [this gene product] [SIGNOR; PMID 34199813]
- UBA52+UBE2D1 complex activates [this gene product] [SIGNOR; PMID 34199813]
- UBA52+UBE2D2 complex activates [this gene product] [SIGNOR; PMID 34199813]
- UBA52+UBE2D3 complex activates [this gene product] [SIGNOR; PMID 34199813]
- UBA52+UBE2D4 complex activates [this gene product] [SIGNOR; PMID 34199813]
- UBA52+UBE2E1 complex activates [this gene product] [SIGNOR; PMID 34199813]
- UBA52+UBE2E2 complex activates [this gene product] [SIGNOR; PMID 34199813]
- UBA52+UBE2E3 complex activates [this gene product] [SIGNOR; PMID 34199813]
- UBA52+UBE2G1 complex activates [this gene product] [SIGNOR; PMID 34199813]
- UBA52+UBE2G2 complex activates [this gene product] [SIGNOR; PMID 34199813]
- UBA52+UBE2H complex activates [this gene product] [SIGNOR; PMID 34199813]
- UBA52+UBE2I complex activates [this gene product] [SIGNOR; PMID 34199813]
- UBA52+UBE2J1 complex activates [this gene product] [SIGNOR; PMID 34199813]
- UBA52+UBE2J2 complex activates [this gene product] [SIGNOR; PMID 34199813]
- UBA52+UBE2K complex activates [this gene product] [SIGNOR; PMID 34199813]
- UBA52+UBE2L3 complex activates [this gene product] [SIGNOR; PMID 34199813]
- UBA52+UBE2L5 complex activates [this gene product] [SIGNOR; PMID 34199813]
- UBA52+UBE2L6 complex activates [this gene product] [SIGNOR; PMID 34199813]
- UBA52+UBE2M complex activates [this gene product] [SIGNOR; PMID 34199813]
- UBA52+UBE2N complex activates [this gene product] [SIGNOR; PMID 34199813]
- UBA52+UBE2NL complex activates [this gene product] [SIGNOR; PMID 34199813]
- UBA52+UBE2Q1 complex activates [this gene product] [SIGNOR; PMID 34199813]
- UBA52+UBE2Q2 complex activates [this gene product] [SIGNOR; PMID 34199813]
- UBA52+UBE2R2 complex activates [this gene product] [SIGNOR; PMID 34199813]
- UBA52+UBE2S complex activates [this gene product] [SIGNOR; PMID 34199813]
- UBA52+UBE2T complex activates [this gene product] [SIGNOR; PMID 34199813]
- UBA52+UBE2U complex activates [this gene product] [SIGNOR; PMID 34199813]
- UBA52+UBE2V1 complex activates [this gene product] [SIGNOR; PMID 34199813]
- UBA52+UBE2V2 complex activates [this gene product] [SIGNOR; PMID 34199813]
- UBA52+UBE2W complex activates [this gene product] [SIGNOR; PMID 34199813]
- UBA52+UBE2Z complex activates [this gene product] [SIGNOR; PMID 34199813]
- UBB+UBE2A complex activates [this gene product] [SIGNOR; PMID 34199813]
- UBB+UBE2B complex activates [this gene product] [SIGNOR; PMID 34199813]
- UBB+UBE2C complex activates [this gene product] [SIGNOR; PMID 34199813]
- UBB+UBE2D1 complex activates [this gene product] [SIGNOR; PMID 34199813]
- UBB+UBE2D2 complex activates [this gene product] [SIGNOR; PMID 34199813]
- UBB+UBE2D3 complex activates [this gene product] [SIGNOR; PMID 34199813]
- UBB+UBE2D4 complex activates [this gene product] [SIGNOR; PMID 34199813]
- UBB+UBE2E1 complex activates [this gene product] [SIGNOR; PMID 34199813]
- UBB+UBE2E2 complex activates [this gene product] [SIGNOR; PMID 34199813]
- UBB+UBE2E3 complex activates [this gene product] [SIGNOR; PMID 34199813]
- UBB+UBE2G1 complex activates [this gene product] [SIGNOR; PMID 34199813]
- UBB+UBE2G2 complex activates [this gene product] [SIGNOR; PMID 34199813]
- UBB+UBE2H complex activates [this gene product] [SIGNOR; PMID 34199813]
- UBB+UBE2I complex activates [this gene product] [SIGNOR; PMID 34199813]
- UBB+UBE2J1 complex activates [this gene product] [SIGNOR; PMID 34199813]
- UBB+UBE2J2 complex activates [this gene product] [SIGNOR; PMID 34199813]
- UBB+UBE2K complex activates [this gene product] [SIGNOR; PMID 34199813]
- UBB+UBE2L3 complex activates [this gene product] [SIGNOR; PMID 34199813]
- UBB+UBE2L5 complex activates [this gene product] [SIGNOR; PMID 34199813]
- UBB+UBE2L6 complex activates [this gene product] [SIGNOR; PMID 34199813]
- UBB+UBE2M complex activates [this gene product] [SIGNOR; PMID 34199813]
- UBB+UBE2N complex activates [this gene product] [SIGNOR; PMID 34199813]
- UBB+UBE2NL complex activates [this gene product] [SIGNOR; PMID 34199813]
- UBB+UBE2Q1 complex activates [this gene product] [SIGNOR; PMID 34199813]
- UBB+UBE2Q2 complex activates [this gene product] [SIGNOR; PMID 34199813]
- UBB+UBE2R2 complex activates [this gene product] [SIGNOR; PMID 34199813]
- UBB+UBE2S complex activates [this gene product] [SIGNOR; PMID 34199813]
- UBB+UBE2T complex activates [this gene product] [SIGNOR; PMID 34199813]
- UBB+UBE2U complex activates [this gene product] [SIGNOR; PMID 34199813]
- UBB+UBE2V1 complex activates [this gene product] [SIGNOR; PMID 34199813]
- UBB+UBE2V2 complex activates [this gene product] [SIGNOR; PMID 34199813]
- UBB+UBE2W complex activates [this gene product] [SIGNOR; PMID 34199813]
- UBB+UBE2Z complex activates [this gene product] [SIGNOR; PMID 34199813]
- UBC+UBE2A complex activates [this gene product] [SIGNOR; PMID 34199813]
- UBC+UBE2B complex activates [this gene product] [SIGNOR; PMID 34199813]
- UBC+UBE2C complex activates [this gene product] [SIGNOR; PMID 34199813]
- UBC+UBE2D1 complex activates [this gene product] [SIGNOR; PMID 34199813]
- UBC+UBE2D2 complex activates [this gene product] [SIGNOR; PMID 34199813]
- UBC+UBE2D3 complex activates [this gene product] [SIGNOR; PMID 34199813]
- UBC+UBE2D4 complex activates [this gene product] [SIGNOR; PMID 34199813]
- UBC+UBE2E1 complex activates [this gene product] [SIGNOR; PMID 34199813]
- UBC+UBE2E2 complex activates [this gene product] [SIGNOR; PMID 34199813]
- UBC+UBE2E3 complex activates [this gene product] [SIGNOR; PMID 34199813]
- UBC+UBE2G1 complex activates [this gene product] [SIGNOR; PMID 34199813]
- UBC+UBE2G2 complex activates [this gene product] [SIGNOR; PMID 34199813]
- UBC+UBE2H complex activates [this gene product] [SIGNOR; PMID 34199813]
- UBC+UBE2I complex activates [this gene product] [SIGNOR; PMID 34199813]
- UBC+UBE2J1 complex activates [this gene product] [SIGNOR; PMID 34199813]
- UBC+UBE2J2 complex activates [this gene product] [SIGNOR; PMID 34199813]
- UBC+UBE2K complex activates [this gene product] [SIGNOR; PMID 34199813]
- UBC+UBE2L3 complex activates [this gene product] [SIGNOR; PMID 34199813]
- UBC+UBE2L5 complex activates [this gene product] [SIGNOR; PMID 34199813]
- UBC+UBE2L6 complex activates [this gene product] [SIGNOR; PMID 34199813]
- UBC+UBE2M complex activates [this gene product] [SIGNOR; PMID 34199813]
- UBC+UBE2N complex activates [this gene product] [SIGNOR; PMID 34199813]
- UBC+UBE2NL complex activates [this gene product] [SIGNOR; PMID 34199813]
- UBC+UBE2Q1 complex activates [this gene product] [SIGNOR; PMID 34199813]
- UBC+UBE2Q2 complex activates [this gene product] [SIGNOR; PMID 34199813]
- UBC+UBE2R2 complex activates [this gene product] [SIGNOR; PMID 34199813]
- UBC+UBE2S complex activates [this gene product] [SIGNOR; PMID 34199813]
- UBC+UBE2T complex activates [this gene product] [SIGNOR; PMID 34199813]
- UBC+UBE2U complex activates [this gene product] [SIGNOR; PMID 34199813]
- UBC+UBE2V1 complex activates [this gene product] [SIGNOR; PMID 34199813]
- UBC+UBE2V2 complex activates [this gene product] [SIGNOR; PMID 34199813]
- UBC+UBE2W complex activates [this gene product] [SIGNOR; PMID 34199813]
- UBC+UBE2Z complex activates [this gene product] [SIGNOR; PMID 34199813]
- AR (Androgen receptor) regulates transcription of [this gene product] [HTRIdb; PMID 20610535]
- HIF1A (Hypoxia-inducible factor 1-alpha) regulates transcription of [this gene product] [HTRIdb; PMID 19828020]
- hsa-miR-210-3p targets the mRNA of [this gene product] [miRTarBase; PMID 24980667]

Intercellular roles and location: ecm, extracellular, intracellular

Target: KCMF1
Identifier: Q9P0J7
Protein name: E3 ubiquitin-protein ligase KCMF1